iRhto1108C (BioModels MODEL2408140001): Valine, leucine and isoleucine biosynthesis
Organism: an unnamed organism
18 reactions and 12 genes.
The model assigns no subsystems; reactions are grouped by the KEGG pathway of their KEGG reaction, so a group may be only a fragment of its pathway.

- (2S)-2-isopropyl-3-oxosuccinate + H+ → 4-methyl-2-oxopentanoate + CO2 in the mitochondrion. 2-oxo-4-methyl-3-carboxypentanoate decarboxylation (EC 1.1.1.85), encoded by BAT1 [rt6242].
- 2-oxoglutarate + L-leucine ⇌ 4-methyl-2-oxopentanoate + L-glutamate in the mitochondrion. leucine transaminase (EC 2.6.1.42), encoded by BAT1 [rt6242].
- 2-oxoglutarate + L-isoleucine ⇌ (S)-3-methyl-2-oxopentanoate + L-glutamate in the mitochondrion. isoleucine transaminase (EC 2.6.1.42), encoded by BAT1 [rt6242].
- 2-oxoglutarate + L-valine ⇌ 3-methyl-2-oxobutanoate + L-glutamate in the mitochondrion. valine transaminase (EC 2.6.1.42), encoded by BAT1 [rt6242].
- (2R,3S)-3-isopropylmalate ⇌ 2-isopropylmaleic acid + H2O in the cytoplasm. 3-isopropylmalate dehydratase (EC 4.2.1.33), encoded by LEU1 [rt6546].
- 2-isopropylmaleic acid + H2O ⇌ 2-isopropylmalate in the cytoplasm. 2-isopropylmalate hydratase (EC 4.2.1.33), encoded by LEU1 [rt6546].
- (2R,3S)-3-isopropylmalate + NAD → (2S)-2-isopropyl-3-oxosuccinate + H+ + NADH in the cytoplasm. 3-isopropylmalate dehydrogenase (EC 1.1.1.85), encoded by LEU2 [rt5526].
- (2S)-2-isopropyl-3-oxosuccinate + H+ → 4-methyl-2-oxopentanoate + CO2 in the cytoplasm. 2-oxo-4-methyl-3-carboxypentanoate decarboxylation (EC 1.1.1.85), encoded by BAT2 [rt5646].
- 2-oxoglutarate + L-leucine ⇌ 4-methyl-2-oxopentanoate + L-glutamate in the cytoplasm. leucine transaminase (EC 2.6.1.42), encoded by BAT2 [rt5646] or rt6485.
- 2-oxoglutarate + L-isoleucine ⇌ (S)-3-methyl-2-oxopentanoate + L-glutamate in the cytoplasm. isoleucine transaminase (EC 2.6.1.42), encoded by BAT2 [rt5646] or rt6485.
- 2-oxoglutarate + L-valine ⇌ 3-methyl-2-oxobutanoate + L-glutamate in the cytoplasm. valine transaminase (EC 2.6.1.42), encoded by BAT2 [rt5646] or rt6485.
- 3-methyl-2-oxobutanoate + acetyl-CoA + H2O → 2-isopropylmalate + CoA + H+ in the cytoplasm. 2-isopropylmalate synthase (EC 2.3.3.13), encoded by LEU9,LEU4 [rt7120].
- (R)-2,3-dihydroxy-3-methylbutanoate → 3-methyl-2-oxobutanoate + H2O in the mitochondrion. dihydroxy-acid dehydratase (2,3-dihydroxy-3-methylbutanoate) (EC 4.2.1.9), encoded by rt1321.
- (2R,3R)-2,3-dihydroxy-3-methylpentanoate → (S)-3-methyl-2-oxopentanoate + H2O in the mitochondrion. dihydroxy-acid dehydratase (2,3-dihydroxy-3-methylpentanoate) (EC 4.2.1.9), encoded by rt1321.
- L-threonine → 2-oxobutanoate + ammonium in the mitochondrion. L-threonine deaminase (EC 4.3.1.17), encoded by ILV1 [rt3541] or rt0848.
- 2-oxobutanoate + H+ + pyruvate → (S)-2-acetyl-2-hydroxybutanoate + CO2 in the mitochondrion. 2-aceto-2-hydroxybutanoate synthase (EC 2.2.1.6), encoded by (ILV6 [rt1432] and ILV2 [rt7317]) or ILV2 [rt7317].
- (R)-2,3-dihydroxy-3-methylbutanoate → 3-methyl-2-oxobutanoate + H2O in the cytoplasm. dihydroxy-acid dehydratase (2,3-dihydroxy-3-methylbutanoate) (EC 4.2.1.9), encoded by ILV3 [rt6258].
- (2R,3R)-2,3-dihydroxy-3-methylpentanoate → (S)-3-methyl-2-oxopentanoate + H2O in the cytoplasm. dihydroxy-acid dehydratase (2,3-dihydroxy-3-methylpentanoate) (EC 4.2.1.9), encoded by ILV3 [rt6258].

Genes: ILV6, ILV2, LEU1, BAT2, BAT1, LEU2, rt1321, rt6485, ILV1, rt0848, LEU9,LEU4, ILV3